Candidate Homo sapiens genes, from OCR of the figure and alias matching: MAP2K4, MAP2K3

Caption: The significantly expressed common genes assigned into the MAPK signaling pathway during the early phases of AR formation in mulberry stem hardwood cuttings. The enriched common genes are in red, and the changes of transcriptional expression levels in the three comparison groups are illustrated with colored boxes. The boxes from the left to right indicate −6 hAP vs. 0 hAP, 0 hAP vs. 54 hAP, and −6 hAP vs. 54 hAP, respectively. Each row of boxes represents a mulberry homolog gene. The color code from blue to red represents the changes of transcriptional expression level between –5 and 5. The solid or dashed arrows indicate direct or indirect positive effects, and the T type lines indicate inhibitory effects. This figure is redrawn based on the KEGG pathways.
Paper: Physiological and Transcriptomic Changes during the Early Phases of Adventitious Root Formation in Mulberry Stem Hardwood Cuttings. Chunqiong Shang, et al. Int J Mol Sci. 2019 Aug;20(15):3707. PMC6696018, F5
Pathway figure: The significantly expressed common genes assigned into the MAPK signaling pathway during the early phases of AR formation in mulberry stem hardwood cuttings
